Organism: Streptococcus gallolyticus UCN34
Source: RegPrecise 3
Regulator type: RNA regulatory element
Size: 9 genes in 2 operons
Method: comparative genomics reconstruction; positions are relative to the first gene's start codon

Regulated operons:
- trpS. Element: GAAGAAGATTCAGAA... at -257 (score 89.6). Genes: trpS (GALLO_2256): Tryptophanyl-tRNA synthetase (EC 6.1.1.2) ## type 2.
- tyrA-trpE-trpG-trpD-trpC-trpF-trpB-trpA. Element: AAAACAAAGTGAAGC... at -215 (score 38.8). Genes: tyrA (GALLO_0582): Chorismate mutase I (EC 5.4.99.5); trpE (GALLO_0583): Anthranilate synthase, aminase component (EC 4.1.3.27) # TrpAa; trpG (GALLO_0584): Anthranilate synthase, amidotransferase component (EC 4.1.3.27) @ Para-aminobenzoate synthase, amidotransferase component (EC 2.6.1.85) # TrpAb@PabAb; trpD (GALLO_0585): Anthranilate phosphoribosyltransferase (EC 2.4.2.18); trpC (GALLO_0586): Indole-3-glycerol phosphate synthase (EC 4.1.1.48); trpF (GALLO_0587): Phosphoribosylanthranilate isomerase (EC 5.3.1.24); trpB (GALLO_0588): Tryptophan synthase beta chain (EC 4.2.1.20); trpA (GALLO_0589): Tryptophan synthase alpha chain (EC 4.2.1.20).

Regulon: T-box(Trp) regulon
Biological process: Amino acid metabolism
Effector: Trp-tRNA
Regulator family: RF00230
Regulog: T-box(Trp) - Streptococcaceae
